Organism: Rickettsia typhi (strain ATCC VR-144 / Wilmington)

Sub-pathway: 7,8-dihydroneopterin triphosphate from GTP
Step 1 of 1: GTP cyclohydrolase 1, gene folE (RT0371), UniProt Q68WZ4, EC 3.5.4.16
  GTP + H2O = 7,8-dihydroneopterin 3'-triphosphate + formate + H(+) [RHEA:17473]
  Evidence for the pathway: by sequence model

Pathway: 7,8-dihydroneopterin triphosphate biosynthesis (cofactor biosynthesis) in Rickettsia typhi (strain ATCC VR-144 / Wilmington).
